microRNA: hsa-miR-3116
Species: Mus musculus
Database: miRTarBase
Content: experimentally tested microRNA to target interactions; genes are those of the organism named

Weak evidence from HITS-CLIP聽, PMID 24038734 (1):
Tbc1d13
